Organism: Homo sapiens
Source: PhosphoSitePlus regulatory sites

Modified sites with a known effect (2):
- K299 sumoylation: IFRTKYEkSLYSMIK | function: molecular association, regulation | process: cell growth, inhibited; cell motility, inhibited; signaling pathway regulation | protein binding: EGFR (induced) | note: inhibits EGFR/ERK pathway;  enhanced gefitinib efficacy;  gefitinib more effectively inhibited cell migration;  increases EGFR-PKCa complex formation;  inhibits tumor growth | PMID 37528485
- K579 sumoylation: YDVEHTIkKEMSGDV | function: protein stabilization; molecular association, regulation | process: cell growth, inhibited; cell motility, inhibited | protein binding: RHOU (induced) | PMID 38566133

Protein: ANXA6 (annexin A6)
Protein type: Calcium-binding; Lipid-binding; Motility/polarity/chemotaxis
UniProt: P08133
